OptFlux repository model iMA871: Formation of saturated cytosolic fatty acids (Odd numbers)
Organism: an organism that the file does not name
41 reactions and 22 genes.

- Malonyl-[acp]_C3H3O3SR + Undecanoyl-[acp]_C11H21OSR → Acyl-carrier protein_HSR + 3-oxotridecanoyl-[acp]_C13H23O2SR + CO2_CO2 in the cytoplasm. 3-oxoacyl-[acyl-carrier-protein] synthase (EC 2.3.1.41), encoded by g55650 or g41604.
- Propionyl-CoA_C24H40N7O17P3S + Acyl-carrier protein_HSR ⇌ Propionyl-[acp]_C3H5OSR + Coenzyme A_C21H36N7O16P3S in the cytoplasm. [ACP]acetyltransferase (EC 2.3.1.38), encoded by g43740.
- Malonyl-[acp]_C3H3O3SR + Propionyl-[acp]_C3H5OSR + 2 NADPH_C21H30N7O17P3 → H2O_H2O + Acyl-carrier protein_HSR + Pentanoyl-[acp]_C5H9OSR + 2 NADP(+)_C21H28N7O17P3 + CO2_CO2 in the cytoplasm. Fatty-acid synthase (EC 2.3.1.85), encoded by (g47227 and g188253) and g189622.
- Malonyl-[acp]_C3H3O3SR + Pentanoyl-[acp]_C5H9OSR + 2 NADPH_C21H30N7O17P3 → H2O_H2O + Heptanoyl-[acp]_C7H13OSR + Acyl-carrier protein_HSR + 2 NADP(+)_C21H28N7O17P3 + CO2_CO2 in the cytoplasm. Fatty-acid synthase (EC 2.3.1.85), encoded by (g47227 and g188253) and g189622.
- Heptanoyl-[acp]_C7H13OSR + Malonyl-[acp]_C3H3O3SR + 2 NADPH_C21H30N7O17P3 → H2O_H2O + Acyl-carrier protein_HSR + 2 NADP(+)_C21H28N7O17P3 + Nonanoyl-[acp]_C9H17OSR + CO2_CO2 in the cytoplasm. Fatty-acid synthase (EC 2.3.1.85), encoded by (g47227 and g188253) and g189622.
- Malonyl-[acp]_C3H3O3SR + 2 NADPH_C21H30N7O17P3 + Nonanoyl-[acp]_C9H17OSR → H2O_H2O + Acyl-carrier protein_HSR + 2 NADP(+)_C21H28N7O17P3 + Undecanoyl-[acp]_C11H21OSR + CO2_CO2 in the cytoplasm. Fatty-acid synthase (EC 2.3.1.85), encoded by (g47227 and g188253) and g189622.
- Undec-2-enoyl-[acp] + NADPH_C21H30N7O17P3 ⇌ NADP(+)_C21H28N7O17P3 + Undecanoyl-[acp]_C11H21OSR in the cytoplasm. Enoyl-ACP reductase (EC 1.3.1.9), encoded by (g209754 or g56395) or g190311.
- Malonyl-[acp]_C3H3O3SR + 2 NADPH_C21H30N7O17P3 + Undecanoyl-[acp]_C11H21OSR → H2O_H2O + Acyl-carrier protein_HSR + 2 NADP(+)_C21H28N7O17P3 + Tridecanoyl-[acp]_C13H25OSR + CO2_CO2 in the cytoplasm. Fatty-acid synthase (EC 2.3.1.85), encoded by (g47227 and g188253) and g189622.
- Malonyl-[acp]_C3H3O3SR + 2 NADPH_C21H30N7O17P3 + Tridecanoyl-[acp]_C13H25OSR → H2O_H2O + Acyl-carrier protein_HSR + Pentadecanoyl-[acp]_C15H29OSR + 2 NADP(+)_C21H28N7O17P3 + CO2_CO2 in the cytoplasm. Fatty-acid synthase (EC 2.3.1.85), encoded by (g47227 and g188253) and g189622.
- Malonyl-[acp]_C3H3O3SR + Pentadecanoyl-[acp]_C15H29OSR → Acyl-carrier protein_HSR + 3-oxoheptadecanoyl-[acp]_C17H31O2SR + CO2_CO2 in the cytoplasm. 3-oxoacyl-[acyl-carrier-protein] synthase (EC 2.3.1.41), encoded by g55650 or g41604.
- 3-oxoheptadecanoyl-[acp]_C17H31O2SR + NADPH_C21H30N7O17P3 ⇌ NADP(+)_C21H28N7O17P3 + 3-hydroxyheptadecanoyl-[acp]_C17H33O2SR in the cytoplasm. 3-oxoacyl-[acyl-carrier-protein] reductase (EC 1.1.1.100), encoded by ((((((((((g35566 or g45652) or g43929) or (g37709 and g47218)) or g177736) or g124830) or g189865) or g49639) or g44744) or g124614) or g185180) or g187979.
- 3-hydroxyheptadecanoyl-[acp]_C17H33O2SR ⇌ H2O_H2O + Heptadec-2-enoyl-[acp] in the cytoplasm. Fatty-acid synthase (EC 2.3.1.85), encoded by (g47227 and g188253) and g189622.
- Heptadec-2-enoyl-[acp] + NADPH_C21H30N7O17P3 ⇌ NADP(+)_C21H28N7O17P3 + Heptadecanoyl-[acp]_C17H33OSR in the cytoplasm. Enoyl-ACP reductase (EC 1.3.1.9), encoded by (g209754 or g56395) or g190311.
- Malonyl-[acp]_C3H3O3SR + 2 NADPH_C21H30N7O17P3 + Heptadecanoyl-[acp]_C17H33OSR → H2O_H2O + Acyl-carrier protein_HSR + 2 NADP(+)_C21H28N7O17P3 + Nonadecanoyl-[acp]_C19H37OSR + CO2_CO2 in the cytoplasm. Fatty-acid synthase (EC 2.3.1.85), encoded by (g47227 and g188253) and g189622.
- NADPH_C21H30N7O17P3 + Nonadec-2-enoyl-[acp] ⇌ NADP(+)_C21H28N7O17P3 + Nonadecanoyl-[acp]_C19H37OSR in the cytoplasm. Enoyl-ACP reductase (EC 1.3.1.9), encoded by (g209754 or g56395) or g190311.
- 3-oxoundecanoyl-[acp]_C11H19O2SR + NADPH_C21H30N7O17P3 ⇌ 3-hydroxyundecanoyl-[acp]_C11H21O2SR + NADP(+)_C21H28N7O17P3 in the cytoplasm. 3-oxoacyl-[acyl-carrier-protein] reductase (EC 1.1.1.100), encoded by ((((((((((g35566 or g45652) or g43929) or (g37709 and g47218)) or g177736) or g124830) or g189865) or g49639) or g44744) or g124614) or g185180) or g187979.
- 3-hydroxyundecanoyl-[acp]_C11H21O2SR ⇌ H2O_H2O + Undec-2-enoyl-[acp] in the cytoplasm. Fatty-acid synthase (EC 2.3.1.85), encoded by (g47227 and g188253) and g189622.
- 3-hydroxynonanoyl-[acp]_C9H17O2SR ⇌ H2O_H2O + Non-2-enoyl-[acp] in the cytoplasm. Fatty-acid synthase (EC 2.3.1.85), encoded by (g47227 and g188253) and g189622.
- Non-2-enoyl-[acp] + NADPH_C21H30N7O17P3 ⇌ NADP(+)_C21H28N7O17P3 + Nonanoyl-[acp]_C9H17OSR in the cytoplasm. Enoyl-ACP reductase (EC 1.3.1.9), encoded by (g209754 or g56395) or g190311.
- Malonyl-[acp]_C3H3O3SR + Nonanoyl-[acp]_C9H17OSR → 3-oxoundecanoyl-[acp]_C11H19O2SR + Acyl-carrier protein_HSR + CO2_CO2 in the cytoplasm. 3-oxoacyl-[acyl-carrier-protein] synthase (EC 2.3.1.41), encoded by g55650 or g41604.
- 3-oxononanoyl-[acp]_C9H15O2SR + NADPH_C21H30N7O17P3 ⇌ 3-hydroxynonanoyl-[acp]_C9H17O2SR + NADP(+)_C21H28N7O17P3 in the cytoplasm. 3-oxoacyl-[acyl-carrier-protein] reductase (EC 1.1.1.100), encoded by ((((((((((g35566 or g45652) or g43929) or (g37709 and g47218)) or g177736) or g124830) or g189865) or g49639) or g44744) or g124614) or g185180) or g187979.
- Pentadec-2-enoyl-[acp] + NADPH_C21H30N7O17P3 ⇌ Pentadecanoyl-[acp]_C15H29OSR + NADP(+)_C21H28N7O17P3 in the cytoplasm. Enoyl-ACP reductase (EC 1.3.1.9), encoded by (g209754 or g56395) or g190311.
- Malonyl-[acp]_C3H3O3SR + Pentadecanoyl-[acp]_C15H29OSR + 2 NADPH_C21H30N7O17P3 → H2O_H2O + Acyl-carrier protein_HSR + 2 NADP(+)_C21H28N7O17P3 + Heptadecanoyl-[acp]_C17H33OSR + CO2_CO2 in the cytoplasm. Fatty-acid synthase (EC 2.3.1.85), encoded by (g47227 and g188253) and g189622.
- Malonyl-[acp]_C3H3O3SR + Heptadecanoyl-[acp]_C17H33OSR → Acyl-carrier protein_HSR + 3-oxononadecanoyl-[acp]_C19H35O2SR + CO2_CO2 in the cytoplasm. 3-oxoacyl-[acyl-carrier-protein] synthase (EC 2.3.1.41), encoded by g55650 or g41604.
- NADPH_C21H30N7O17P3 + 3-oxononadecanoyl-[acp]_C19H35O2SR ⇌ 3-hydroxynonadecanoyl-[acp]_C19H37O2SR + NADP(+)_C21H28N7O17P3 in the cytoplasm. 3-oxoacyl-[acyl-carrier-protein] reductase (EC 1.1.1.100), encoded by ((((((((((g35566 or g45652) or g43929) or (g37709 and g47218)) or g177736) or g124830) or g189865) or g49639) or g44744) or g124614) or g185180) or g187979.
- 3-hydroxynonadecanoyl-[acp]_C19H37O2SR ⇌ H2O_H2O + Nonadec-2-enoyl-[acp] in the cytoplasm. Fatty-acid synthase (EC 2.3.1.85), encoded by (g47227 and g188253) and g189622.
- 3-hydroxypentadecanoyl-[acp]_C15H29O2SR ⇌ H2O_H2O + Pentadec-2-enoyl-[acp] in the cytoplasm. Fatty-acid synthase (EC 2.3.1.85), encoded by (g47227 and g188253) and g189622.
- 3-hydroxytridecanoyl-[acp]_C13H25O2SR ⇌ H2O_H2O + Tridec-2-enoyl-[acp] in the cytoplasm. Fatty-acid synthase (EC 2.3.1.85), encoded by (g47227 and g188253) and g189622.
- NADPH_C21H30N7O17P3 + Tridec-2-enoyl-[acp] ⇌ NADP(+)_C21H28N7O17P3 + Tridecanoyl-[acp]_C13H25OSR in the cytoplasm. Enoyl-ACP reductase (EC 1.3.1.9), encoded by (g209754 or g56395) or g190311.
- Malonyl-[acp]_C3H3O3SR + Tridecanoyl-[acp]_C13H25OSR → 3-oxopentadecanoyl-[acp]_C15H27O2SR + Acyl-carrier protein_HSR + CO2_CO2 in the cytoplasm. 3-oxoacyl-[acyl-carrier-protein] synthase (EC 2.3.1.41), encoded by g55650 or g41604.
- 3-oxopentadecanoyl-[acp]_C15H27O2SR + NADPH_C21H30N7O17P3 ⇌ 3-hydroxypentadecanoyl-[acp]_C15H29O2SR + NADP(+)_C21H28N7O17P3 in the cytoplasm. 3-oxoacyl-[acyl-carrier-protein] reductase (EC 1.1.1.100), encoded by ((((((((((g35566 or g45652) or g43929) or (g37709 and g47218)) or g177736) or g124830) or g189865) or g49639) or g44744) or g124614) or g185180) or g187979.
- 3-oxotridecanoyl-[acp]_C13H23O2SR + NADPH_C21H30N7O17P3 ⇌ 3-hydroxytridecanoyl-[acp]_C13H25O2SR + NADP(+)_C21H28N7O17P3 in the cytoplasm. 3-oxoacyl-[acyl-carrier-protein] reductase (EC 1.1.1.100), encoded by ((((((((((g35566 or g45652) or g43929) or (g37709 and g47218)) or g177736) or g124830) or g189865) or g49639) or g44744) or g124614) or g185180) or g187979.
- 3-oxoheptanoyl-[acp]_C7H11O2SR + NADPH_C21H30N7O17P3 ⇌ NADP(+)_C21H28N7O17P3 + 3-hydroxyheptanoyl-[acp]_C7H13O2SR in the cytoplasm. 3-oxoacyl-[acyl-carrier-protein] reductase (EC 1.1.1.100), encoded by ((((((((((g35566 or g45652) or g43929) or (g37709 and g47218)) or g177736) or g124830) or g189865) or g49639) or g44744) or g124614) or g185180) or g187979.
- 3-hydroxyheptanoyl-[acp]_C7H13O2SR ⇌ H2O_H2O + Hept-2-enoyl-[acp] in the cytoplasm. Fatty-acid synthase (EC 2.3.1.85), encoded by (g47227 and g188253) and g189622.
- Hept-2-enoyl-[acp] + NADPH_C21H30N7O17P3 ⇌ Heptanoyl-[acp]_C7H13OSR + NADP(+)_C21H28N7O17P3 in the cytoplasm. Enoyl-ACP reductase (EC 1.3.1.9), encoded by (g209754 or g56395) or g190311.
- Heptanoyl-[acp]_C7H13OSR + Malonyl-[acp]_C3H3O3SR → Acyl-carrier protein_HSR + 3-oxononanoyl-[acp]_C9H15O2SR + CO2_CO2 in the cytoplasm. 3-oxoacyl-[acyl-carrier-protein] synthase (EC 2.3.1.41), encoded by g55650 or g41604.
- 3-oxopentanoyl-[acp]_C5H7O2SR + NADPH_C21H30N7O17P3 ⇌ 3-hydroxypentanoyl-[acp]_C5H9O2SR + NADP(+)_C21H28N7O17P3 in the cytoplasm. 3-oxoacyl-[acyl-carrier-protein] reductase (EC 1.1.1.100), encoded by ((((((((((g35566 or g45652) or g43929) or (g37709 and g47218)) or g177736) or g124830) or g189865) or g49639) or g44744) or g124614) or g185180) or g187979.
- 3-hydroxypentanoyl-[acp]_C5H9O2SR ⇌ H2O_H2O + Pent-2-enoyl-[acp] in the cytoplasm. Fatty-acid synthase (EC 2.3.1.85), encoded by (g47227 and g188253) and g189622.
- NADPH_C21H30N7O17P3 + Pent-2-enoyl-[acp] ⇌ Pentanoyl-[acp]_C5H9OSR + NADP(+)_C21H28N7O17P3 in the cytoplasm. Enoyl-ACP reductase (EC 1.3.1.9), encoded by (g209754 or g56395) or g190311.
- Malonyl-[acp]_C3H3O3SR + Pentanoyl-[acp]_C5H9OSR → Acyl-carrier protein_HSR + 3-oxoheptanoyl-[acp]_C7H11O2SR + CO2_CO2 in the cytoplasm. 3-oxoacyl-[acyl-carrier-protein] synthase (EC 2.3.1.41), encoded by g55650 or g41604.
- Malonyl-[acp]_C3H3O3SR + Propionyl-[acp]_C3H5OSR → 3-oxopentanoyl-[acp]_C5H7O2SR + Acyl-carrier protein_HSR + CO2_CO2 in the cytoplasm. 3-oxoacyl-[acyl-carrier-protein] synthase (EC 2.3.1.41), encoded by g55650 or g41604.